MNXR186853: reaction in the MetaNetX namespace

Reaction: 4alpha-formyl-ergosta-7,24(24(1))-dien-3beta-ol (MNXM10256) + 2 FERRICYTOCHROME-B5 (MNXM726595) + 2 H2O (WATER) = 4alpha-hydroxymethyl-ergosta-7,24(24(1))-dien-3beta-ol (MNXM10263) + 2 FERROCYTOCHROME-B5 (MNXM726613) + O2 (MNXM735438)
Not balanced or not checked.

The same reaction in each source database:
- ModelSEED rxn46397: O2 + 2 H+ + 4alpha-hydroxymethyl-ergosta-7,24(241)-dien-3beta-ol + 2 FERROCYTOCHROME-B5 = 2 H2O + 4alpha-formyl-ergosta-7,24(241)-dien-3beta-ol + 2 FERRICYTOCHROME-B5
